Tessadori-Bicknell-van Haaften neurodevelopmental syndrome
KEGG disease H02714
Category: Congenital malformation

Tessadori-Bicknell-van Haaften neurodevelopmental syndrome (TEBIVANED) is a novel syndrome caused by missense mutations in H4 genes. This syndrome is characterized by intellectual disability, motor and gross developmental delay, and variable non-neurological features. There are fourteen canonical histone H4 genes in the human genome. At a nucleotide level, all genes are different, but together they encode an identical protein. Transcription of these genes is independently regulated, and differing expression levels are observed during brain development.

Genes:
(TEBIVANED1) H4C3 (H4 clustered histone 3)
(TEBIVANED2) H4C11 (H4 clustered histone 11)
(TEBIVANED3) H4C5 (H4 clustered histone 5)
(TEBIVANED4) H4C9 (H4 clustered histone 9)

Classification:
Human diseases in ICD-11 classification > 20 Developmental anomalies > LD90  Conditions with disorders of intellectual development as a relevant clinical feature

Cross-references:
ICD-11: LD90.Y
OMIM: 619758 619759 619950 619951

References:
Tessadori F et al. Recurrent de novo missense variants across multiple histone H4 genes underlie a neurodevelopmental syndrome. Am J Hum Genet 109:750-758 (2022) doi:10.1016/j.ajhg.2022.02.003
Tessadori F et al. Germline mutations affecting the histone H4 core cause a developmental syndrome by altering DNA damage response and cell cycle control. Nat Genet 49:1642-1646 (2017) doi:10.1038/ng.3956
